Drug: Isepamicin (USAN/INN)
KEGG drug D02545

Properties
Formula: C22H43N5O12
Exact mass: 569.2908
Mol weight: 569.6031

Efficacy
Antibacterial, Protein biosynthesis inhibitor

Targets
30S ribosomal subunit

Pathways of the targets
Ribosome (ko03010)

Class
Antibacterial
DG01447  Aminoglycoside antibiotic

Classification
Anatomical Therapeutic Chemical (ATC) classification > J ANTIINFECTIVES FOR SYSTEMIC USE > J01 ANTIBACTERIALS FOR SYSTEMIC USE > J01G AMINOGLYCOSIDE ANTIBACTERIALS > J01GB Other aminoglycosides > J01GB11 Isepamicin
Drug groups > Antibacterial > DG01447  Aminoglycoside antibiotic > DG00613  Isepamicin
Antimicrobials > Antibacterials > Protein biosynthesis inhibitor > Aminoglycoside

Comment
ATC code: J01GB11
Chemical structure group: DG00613
Product (DG00613): D01826<JP>

Cross-references
CAS: 58152-03-7
PubChem: 17396716
LigandBox: D02545
NIKKAJI: J22.232A
